Organism: Brucella ovis (strain ATCC 25840 / 63/290 / NCTC 10512)

Sub-pathway: pyridoxine 5'-phosphate from D-erythrose 4-phosphate
Step 5 of 5: Pyridoxine 5'-phosphate synthase, gene pdxJ (BOV_1341), UniProt A5VRD3, EC 2.6.99.2
  3-amino-2-oxopropyl phosphate + 1-deoxy-D-xylulose 5-phosphate = pyridoxine 5'-phosphate + phosphate + 2 H2O + H(+) [RHEA:15265]
  Location: Cytoplasm
  Function: Catalyzes the complicated ring closure reaction between the two acyclic compounds 1-deoxy-D-xylulose-5-phosphate (DXP) and 3-amino-2-oxopropyl phosphate (1-amino-acetone-3-phosphate or AAP) to form pyridoxine 5'-phosphate (PNP) and inorganic phosphate.
  Evidence for the pathway: by sequence model

Pathway: pyridoxine 5'-phosphate biosynthesis (cofactor biosynthesis) in Brucella ovis (strain ATCC 25840 / 63/290 / NCTC 10512).
